Kinetic measurements of one enzymatic reaction
Arabidopsis thaliana: hydroxycinnamate 4-beta-glucosyltransferase (EC 2.4.1.126).
  forward direction; rate law Michaelis-Menten; recombinant; pH 6, 20 °C; Km(Caffeate) 0.00018 M, Vmax 8.1e-06 katal g^-1, concentration(unknown compound) 0.001 mg/ml, concentration(UDPglucose) 0.01 M, concentration(Caffeate) 0 to 0.001 M
Also curated for: Arabidopsis thaliana EC 2.4.1.126 hydroxycinnamate 4-beta-glucosyltransferase (PMID 11042211).

Reaction: UDPglucose + Caffeate <-> UDP + 1-Caffeoyl-beta-D-glucose (SABIO-RK)
MetaNetX Reaction: MNXR172325